SSTR4 (somatostatin receptor 4)
Signalling relations curated in SPIKE. Organism: Homo sapiens.

- Member of: Rhodopsin-gamma (family)